Curated chemical-gene interactions, Comparative Toxicogenomics Database (part 1 of 3)
Organism: Rattus norvegicus

The compound results in increased expression of mRNA:
- Akirin2, Apob, Arpp19, Cd46, Cd8b, Cldn1, Cox6a1, Eln, Fdps, Fnta, Foxe3, Fxyd6, Gabrr3, Hdac2, Hey2, Hmgb2, Hpcal1, Itga5, Jund, Kcnq4, Kif11, Lep, Mcpt1, Ncr1, Nectin1, Olr1271, Pcolce, Pdzd2, Phox2a, Polr2f, Ppp5c, S100g, Sh3kbp1, Slit1, Syt7, Thop1, Tmem37, Trafd1, Trpc5, Trpv1, Trpv4, Unc13a, Vom1r90, Zfp2 (PMID 16278290)
- Agtr1a, Becn1, Casp4, Ccl19, Ccl2, Ccnl1, Cdc14a, Cdk1, Clk1, Col1a1, Col3a1, Egr1, Fmod, Gjb6, Hnrnpa1, Igf2, Klf4, Klk6, Marcks, Mobp, Mog, Olig1, Pclaf, Phykpl, Plp1, Pnisr, Ranbp3l, Rbm5, Sfpq, Sostdc1 (PMID 20349343)
- Nos2, Nox3, Ptgs2, Stat1, Tnf (PMID 20712533)
- Bdkrb1, Il1b (PMID 22264228)
- Calca, Prkca (PMID 18752301)
- Gal, Galr2 (PMID 18553211)
- Hsf1, Per2 (PMID 24746025)
- Il4, Il5 (PMID 29496360)
- Fos (PMID 16162281)
- Il10 (PMID 18460982)
- Jun (PMID 1922926)
- Nos1 (PMID 10880996)
- Pdyn (PMID 15385614)
- Slc12a1 (PMID 17414671)
- Tac1 (PMID 16959413)
- Tgfa (PMID 11989832)
- Vip (PMID 8971780)

The compound results in increased expression of protein:
- Ccl2, Ccl20, Ccl22, Ccl3, Ccr4, Cd80, Cilk1, Cntf, Cntfr, Csf2, Ctnnb1, Cxcl10, Cxcl2, Cxcl6, Cxcr4, Errfi1, Fadd, Fas, Faslg, Fgl1, Fstl1, Gh1, Ghr, Hcrt, Il13, Il2, Il4, Il5, Inhba, Ins1, Lep, Mif, Mmp13, Mmp2, Musk, Ngfr, Nrp1, Pdgfa, Pomc, Prkaa1, Prlr, Prok1, Retn, Retnlb, Sele, Sell, Spp1, Tal1, Tek, Tgfb1, Tgfb2, Tgfb3, Timp1, Timp2, Timp3, Tlr4, Tnfsf10, Vcam1, Vegfa (PMID 22150557)
- Il1b, Il6, Ngf, Tnf (PMID 15265675)
- Amn, Sst, Tac1 (PMID 16938409)
- Camp, Defb2 (PMID 29496360)
- Casp3, Casp9 (PMID 16125681)
- Fos, Pdyn (PMID 15385614)
- Nox3, Stat1 (PMID 20712533)
- Prkca, Trpv1 (PMID 18752301)
- Calca (PMID 16777323)
- Cox4i1 (PMID 18079164)
- Ddit3 (PMID 19285962)
- Fosl1 (PMID 20054487)
- Gfap (PMID 20826152)
- Igf1 (PMID 17693108)
- Il10 (PMID 15502055)
- Nos1 (PMID 10880996)
- Nos2 (PMID 11576744)
- Ptgs2 (PMID 17141941)
- S100b (PMID 17635592)
- Tgfa (PMID 11989832)

The compound results in decreased expression of mRNA:
- Acacb, Aga, Aldh3a1, Amhr2, Atp6ap1, Bcan, Cacng3, Cdk4, Clec2d, Cyp2a2, Exosc8, Fam162a, Gpr176, Gtf2h2, H2bc1, Htr3b, Il11ra1, Il7, Ltb4r2, Mmp13, Mrpl3, Ndufb4, Nos3, P22k15, Pcsk5, Pdx1, Polb, Prokr2, Sh3bp5, Slc16a10, Suv39h1, Tac3, Tacr2, Wnt7a (PMID 16278290)
- Atg16l1, Dpp3, Fkbp4, Hip1r, Pde2a, Pgm1, Pla2g15, Plcb3, Senp5, Slc37a1, Tom1, Usp5, Vamp2, Vip (PMID 20349343)
- Abcb1a, Abcb1b, Cyp3a2, Cyp3a23-3a1 (PMID 24013073)
- Calca, Ngfr, Ntrk1, Tac1 (PMID 8971780)
- Trpa1, Trpm8, Ucp1 (PMID 18079164)
- Glp1r (PMID 22031786)
- Sst (PMID 8093704)
- Tnf (PMID 18460982)
- Trpv1 (PMID 16788306)

The compound results in decreased expression of protein:
- Egf, Egfr, Fgf2, Fgfr1 (PMID 14521749)
- Cyp3a2, Cyp3a23-3a1 (PMID 24013073)
- Ifng, Il1a (PMID 22150557)
- Mpo, Tnf (PMID 12024109)
- Calca (PMID 15120475)
- Il6 (PMID 15502055)
- Il6st (PMID 19285962)
- Ngf (PMID 9259450)
- Ptgs2 (PMID 11125845)
- Tac1 (PMID 13680092)
- Trpv1 (PMID 14975683)
- Ucp1 (PMID 18079164)

The compound affects the expression of protein:
- Bdnf, Cx3cl1, Fgfbp1, Gfra1, Gfra2, Ide, Il1b, Il3, Plin2, Tnfrsf19 (PMID 22150557)
- Casp3, Casp9 (PMID 16477149)
- F2 (PMID 8285224)

The compound results in increased phosphorylation of protein:
- Creb1, Mapk1, Mapk3 (PMID 15385614)
- Akt1 (PMID 17084039)
- Eif2a (PMID 19285962)
- Gria1 (PMID 12019337)
- Grin1 (PMID 20054487)
- Grin2b (PMID 18577691)
- Mapk7 (PMID 17237256)
- Stat3 (PMID 16788306)

The compound results in increased secretion of protein:
- Calca (PMID 15615864)
- Gast (PMID 19208342)
- Pomc (PMID 8925284)
- Sst (PMID 19296048)
- Tac1 (PMID 14499429)

The compound results in increased activity of protein:
- Akt1 (PMID 16360265)
- Cnr1 (PMID 11408034)
- Src (PMID 21340460)
- Trpv1 (PMID 11140687)

The compound results in increased expression of protein modified form:
- Mapk1, Mapk3 (PMID 17056180)
- Akt1 (PMID 17084039)
- Grin1 (PMID 17317010)

The compound results in increased expression of:
- Cyp2e1 (PMID 22375877)
- Fos (PMID 10401552)
- Nos2 (PMID 15681035)
- Nqo1 (PMID 10880996)

The compound results in decreased activity of protein:
- Alox5 (PMID 16956363)
- Egf (PMID 9324159)
- Ghrl (PMID 12360474)

The compound results in decreased secretion of protein:
- Gast (PMID 19296048)
- Gh1 (PMID 12360474)
- Tac1 (PMID 14521749)

The compound affects the activity of protein:
- Kng1 (PMID 10490893)
- Mpo (PMID 12893632)

The compound affects the metabolism of protein:
- Atp2a2 (PMID 18037908)

The compound results in decreased expression of protein modified form:
- Atp2a2 (PMID 18037908)

The compound results in increased cleavage of protein:
- Casp3 (PMID 18456414)

The compound affects the susceptibility to protein:
- Ins1 (PMID 16322403)

The compound results in increased localization of protein:
- Nfatc4 (PMID 16849427)

The compound results in increased secretion of protein alternative form:
- Tac1 (PMID 19112407)

The compound results in increased secretion of protein modified form:
- Tac1 (PMID 2325850)

The compound affects the expression of mRNA:
- Tacr1 (PMID 13680092)

The compound affects the localization of protein:
- Trpv1 (PMID 17353553)

The compound binds to protein:
- Trpv1 (PMID 12237342)

The compound results in increased activity of:
- Trpv1 (PMID 12886029)

The compound results in decreased activity of:
- Vegfa (PMID 14744780)

Interactions in context:
- the compound inhibits the reaction [Dietary Fats results in decreased expression of AKR1A1 protein] (PMID 20359164)
- the compound inhibits the reaction [Dietary Fats results in decreased expression of AKR7A3 protein] (PMID 20359164)
- 2-(4-morpholinyl)-8-phenyl-4H-1-benzopyran-4-one inhibits the reaction [[the compound co-treated with Oxygen deficiency co-treated with Oxygen] results in increased phosphorylation of AKT1 protein] (PMID 19011674)
- [the compound co-treated with Oxygen deficiency co-treated with Oxygen] results in increased phosphorylation of AKT1 protein (PMID 19011674)
- [the compound co-treated with Curcumin] results in decreased activity of ALOX5 protein (PMID 16956363)
- AMN protein inhibits the reaction [the compound results in increased expression of SST protein] (PMID 16938409)
- AMN protein inhibits the reaction [the compound results in increased expression of TAC1 protein] (PMID 16938409)
- the compound inhibits the reaction [Melatonin results in increased secretion of AMY2A3 protein] (PMID 15009505)
- Acetylcysteine inhibits the reaction [the compound results in increased expression of BDKRB1 mRNA] (PMID 22264228)
- capsazepine inhibits the reaction [the compound results in increased expression of BDKRB1 mRNA] (PMID 22264228)
- N-(3-methoxyphenyl)-4-chlorocinnamanilide inhibits the reaction [the compound results in increased expression of BDKRB1 mRNA] (PMID 22264228)
- the compound inhibits the reaction [[KNG1 protein alternative form binds to and results in increased activity of BDKRB2 protein] which results in increased abundance of Inositol Phosphates] (PMID 17347322)
- [Naproxen co-treated with Sumatriptan] inhibits the reaction [the compound affects the expression of BDNF protein] (PMID 22150557)
- Naproxen inhibits the reaction [the compound affects the expression of BDNF protein] (PMID 22150557)
- Sumatriptan inhibits the reaction [the compound affects the expression of BDNF protein] (PMID 22150557)
- 3-(4-t-butylphenyl)-N-(2,3-dihydrobenzo(b)(1,4)dioxin-6-yl)acrylamide inhibits the reaction [the compound results in increased secretion of CALCA protein] (PMID 15615864)
- botulinum toxin type D inhibits the reaction [[the compound co-treated with Calcium] results in increased secretion of CALCA protein] (PMID 17666428)
- butaprost promotes the reaction [the compound results in increased secretion of CALCA protein] (PMID 18296611)
- Calcium affects the reaction [the compound inhibits the reaction [the compound results in increased secretion of CALCA protein]] (PMID 17590514)
- Calcium affects the reaction [the compound inhibits the reaction [mustard oil results in increased secretion of CALCA protein]] (PMID 17590514)
- Calcium affects the reaction [mustard oil inhibits the reaction [the compound results in increased secretion of CALCA protein]] (PMID 17590514)
- [the compound co-treated with Calcium] results in increased secretion of CALCA protein (PMID 17666428)
- [the compound co-treated with NGF protein] results in increased secretion of CALCA protein (PMID 26883566)
- the compound inhibits the reaction [the compound results in increased secretion of CALCA protein] (PMID 17590514)
- the compound inhibits the reaction [Freund's Adjuvant results in increased expression of CALCA mRNA] (PMID 7473211)
- the compound inhibits the reaction [monophosphoryl lipid A results in increased expression of CALCA mRNA] (PMID 11738242)
- the compound inhibits the reaction [mustard oil results in increased secretion of CALCA protein] (PMID 17590514)
- the compound inhibits the reaction [Nitroglycerin results in increased expression of CALCA mRNA] (PMID 11919648)
- the compound promotes the reaction [Phenol results in decreased expression of CALCA protein] (PMID 15120475)
- [the compound results in decreased susceptibility to safranal] which results in decreased secretion of CALCA protein (PMID 30636360)
- the compound results in increased secretion of [CALCA protein co-treated with CALCB protein] (PMID 14764656)
- capsazepine inhibits the reaction [the compound results in increased expression of CALCA protein] (PMID 17693108)
- capsazepine inhibits the reaction [the compound results in increased secretion of CALCA protein] (PMID 15615864, 18508045, 19096234)
- capsazepine inhibits the reaction [the compound results in increased secretion of [CALCA protein co-treated with CALCB protein]] (PMID 14764656)
- Carbon Dioxide inhibits the reaction [the compound results in increased secretion of CALCA protein] (PMID 18052948)
- chelerythrine inhibits the reaction [the compound results in increased expression of CALCA protein] (PMID 18752301)
- Dinoprostone promotes the reaction [the compound results in increased secretion of CALCA protein] (PMID 18296611)
- Enkephalin, Ala(2)-MePhe(4)-Gly(5)- inhibits the reaction [the compound results in increased secretion of CALCA protein] (PMID 26762784)
- epothilone B affects the reaction [[the compound co-treated with NGF protein] results in increased secretion of CALCA protein] (PMID 26883566)
- iodoresiniferatoxin inhibits the reaction [the compound results in increased expression of CALCA protein] (PMID 18752301)
- mustard oil inhibits the reaction [the compound results in increased secretion of CALCA protein] (PMID 17590514)
- Nefopam inhibits the reaction [the compound results in increased secretion of CALCA protein] (PMID 19096234)
- neuropeptide Y, Leu(31)-Pro(34)- inhibits the reaction [the compound results in increased secretion of CALCA protein] (PMID 18809749)
- NGF protein promotes the reaction [the compound results in increased expression of CALCA protein] (PMID 16777323)
- nociceptin (1-13) amide inhibits the reaction [the compound results in increased secretion of CALCA protein] (PMID 17640294)
- OPRL1 protein promotes the reaction [nociceptin (1-13) amide inhibits the reaction [the compound results in increased secretion of CALCA protein]] (PMID 17640294)
- Paclitaxel inhibits the reaction [the compound results in increased secretion of CALCA protein] (PMID 26883566)
- Plant Extracts inhibits the reaction [the compound results in decreased expression of CALCA protein] (PMID 17997062)
- Plant Extracts inhibits the reaction [the compound results in increased secretion of CALCA protein] (PMID 17997062)
- Polyphenols inhibits the reaction [the compound results in decreased expression of CALCA protein] (PMID 17997062)
- Polyphenols inhibits the reaction [the compound results in increased secretion of CALCA protein] (PMID 17997062)
- PPP3CA protein affects the reaction [mustard oil inhibits the reaction [the compound results in increased secretion of CALCA protein]] (PMID 17590514)
- TRPV1 protein affects the reaction [the compound results in increased secretion of CALCA protein] (PMID 18178321)
- the compound results in increased phosphorylation of and results in increased expression of CAMK2A protein (PMID 12019337)
- Glyoxal promotes the reaction [the compound results in increased expression of CAMP protein] (PMID 29496360)
- the compound inhibits the reaction [[Oxygen deficiency co-treated with Oxygen] results in increased activity of CASP3 protein] (PMID 19011674)
- the compound inhibits the reaction [CCK protein results in increased phosphorylation of MAPK1 protein] (PMID 22508518)
- the compound inhibits the reaction [CCK protein results in increased phosphorylation of MAPK3 protein] (PMID 22508518)
- [Naproxen co-treated with Sumatriptan] inhibits the reaction [the compound results in increased expression of CCL2 protein] (PMID 22150557)
- Naproxen inhibits the reaction [the compound results in increased expression of CCL2 protein] (PMID 22150557)
- Sumatriptan affects the reaction [the compound results in increased expression of CCL2 protein] (PMID 22150557)
- [Naproxen co-treated with Sumatriptan] inhibits the reaction [the compound results in increased expression of CCL20 protein] (PMID 22150557)
- Naproxen inhibits the reaction [the compound results in increased expression of CCL20 protein] (PMID 22150557)
- Sumatriptan inhibits the reaction [the compound results in increased expression of CCL20 protein] (PMID 22150557)
- [Naproxen co-treated with Sumatriptan] inhibits the reaction [the compound results in increased expression of CCL22 protein] (PMID 22150557)
- Naproxen inhibits the reaction [the compound results in increased expression of CCL22 protein] (PMID 22150557)
- Sumatriptan inhibits the reaction [the compound results in increased expression of CCL22 protein] (PMID 22150557)
- [Naproxen co-treated with Sumatriptan] inhibits the reaction [the compound results in increased expression of CCL3 protein] (PMID 22150557)
- Naproxen inhibits the reaction [the compound results in increased expression of CCL3 protein] (PMID 22150557)
- Sumatriptan inhibits the reaction [the compound results in increased expression of CCL3 protein] (PMID 22150557)
- [Naproxen co-treated with Sumatriptan] inhibits the reaction [the compound results in increased expression of CCR4 protein] (PMID 22150557)
- Naproxen inhibits the reaction [the compound results in increased expression of CCR4 protein] (PMID 22150557)
- Sumatriptan inhibits the reaction [the compound results in increased expression of CCR4 protein] (PMID 22150557)
- Naproxen affects the reaction [the compound results in increased expression of CD80 protein] (PMID 22150557)
- [Naproxen co-treated with Sumatriptan] affects the reaction [the compound results in increased expression of CD80 protein] (PMID 22150557)
- Sumatriptan affects the reaction [the compound results in increased expression of CD80 protein] (PMID 22150557)
- the compound inhibits the reaction [Dietary Fats results in decreased expression of CEBPA mRNA] (PMID 20359164)
- [Naproxen co-treated with Sumatriptan] inhibits the reaction [the compound results in increased expression of CILK1 protein] (PMID 22150557)
- Naproxen inhibits the reaction [the compound results in increased expression of CILK1 protein] (PMID 22150557)
- Sumatriptan inhibits the reaction [the compound results in increased expression of CILK1 protein] (PMID 22150557)
- [Naproxen co-treated with Sumatriptan] inhibits the reaction [the compound results in increased expression of CNTF protein] (PMID 22150557)
- Naproxen inhibits the reaction [the compound results in increased expression of CNTF protein] (PMID 22150557)
- Sumatriptan inhibits the reaction [the compound results in increased expression of CNTF protein] (PMID 22150557)
- [Naproxen co-treated with Sumatriptan] inhibits the reaction [the compound results in increased expression of CNTFR protein] (PMID 22150557)
- Naproxen inhibits the reaction [the compound results in increased expression of CNTFR protein] (PMID 22150557)
- Sumatriptan inhibits the reaction [the compound results in increased expression of CNTFR protein] (PMID 22150557)
- the compound inhibits the reaction [Dietary Fats results in decreased expression of CPT1A mRNA] (PMID 20359164)
- 2-(2-amino-3-methoxyphenyl)-4H-1-benzopyran-4-one inhibits the reaction [the compound results in increased phosphorylation of CREB1 protein] (PMID 15385614)
- KN 93 inhibits the reaction [the compound results in increased phosphorylation of CREB1 protein] (PMID 15385614, 15631885)
- N-(2-(4-bromocinnamylamino)ethyl)-5-isoquinolinesulfonamide inhibits the reaction [the compound results in increased phosphorylation of CREB1 protein] (PMID 15385614, 16159392)
- NPC 15437 inhibits the reaction [the compound results in increased phosphorylation of CREB1 protein] (PMID 16159392)
- Ro 31-8425 inhibits the reaction [the compound results in increased phosphorylation of CREB1 protein] (PMID 15385614)
- U 0126 inhibits the reaction [the compound results in increased phosphorylation of CREB1 protein] (PMID 16159392)
- [Naproxen co-treated with Sumatriptan] inhibits the reaction [the compound results in increased expression of CSF2 protein] (PMID 22150557)
- Naproxen inhibits the reaction [the compound results in increased expression of CSF2 protein] (PMID 22150557)
- Sumatriptan inhibits the reaction [the compound results in increased expression of CSF2 protein] (PMID 22150557)
- [Naproxen co-treated with Sumatriptan] inhibits the reaction [the compound results in increased expression of CTNNB1 protein] (PMID 22150557)
- Naproxen inhibits the reaction [the compound results in increased expression of CTNNB1 protein] (PMID 22150557)
- Sumatriptan inhibits the reaction [the compound results in increased expression of CTNNB1 protein] (PMID 22150557)
- [Naproxen co-treated with Sumatriptan] inhibits the reaction [the compound affects the expression of CX3CL1 protein] (PMID 22150557)
- Naproxen inhibits the reaction [the compound affects the expression of CX3CL1 protein] (PMID 22150557)
- Sumatriptan inhibits the reaction [the compound affects the expression of CX3CL1 protein] (PMID 22150557)
- [Naproxen co-treated with Sumatriptan] inhibits the reaction [the compound results in increased expression of CXCL10 protein] (PMID 22150557)
- Naproxen inhibits the reaction [the compound results in increased expression of CXCL10 protein] (PMID 22150557)
- Sumatriptan inhibits the reaction [the compound results in increased expression of CXCL10 protein] (PMID 22150557)
- [Naproxen co-treated with Sumatriptan] inhibits the reaction [the compound results in increased expression of CXCL2 protein] (PMID 22150557)
- Naproxen inhibits the reaction [the compound results in increased expression of CXCL2 protein] (PMID 22150557)
- Sumatriptan inhibits the reaction [the compound results in increased expression of CXCL2 protein] (PMID 22150557)
- [Naproxen co-treated with Sumatriptan] inhibits the reaction [the compound results in increased expression of CXCL5 protein] (PMID 22150557)
- Naproxen inhibits the reaction [the compound results in increased expression of CXCL5 protein] (PMID 22150557)
- Sumatriptan inhibits the reaction [the compound results in increased expression of CXCL5 protein] (PMID 22150557)
- [Naproxen co-treated with Sumatriptan] inhibits the reaction [the compound results in increased expression of CXCR4 protein] (PMID 22150557)
- Naproxen inhibits the reaction [the compound results in increased expression of CXCR4 protein] (PMID 22150557)
- Sumatriptan inhibits the reaction [the compound results in increased expression of CXCR4 protein] (PMID 22150557)
- CYBB mutant form inhibits the reaction [the compound results in increased expression of STAT1 protein] (PMID 20712533)
- Glyoxal promotes the reaction [the compound results in increased expression of DEFB2 protein] (PMID 29496360)
- the compound inhibits the reaction [Dietary Fats results in decreased expression of EEF2 protein] (PMID 20359164)
- [Naproxen co-treated with Sumatriptan] inhibits the reaction [the compound results in increased expression of ERRFI1 protein] (PMID 22150557)
- Naproxen inhibits the reaction [the compound results in increased expression of ERRFI1 protein] (PMID 22150557)
- Sumatriptan inhibits the reaction [the compound results in increased expression of ERRFI1 protein] (PMID 22150557)
- the compound inhibits the reaction [Dietary Fats results in decreased expression of ETFA protein] (PMID 20359164)
- the compound inhibits the reaction [Dietary Fats results in decreased expression of FABP4 mRNA] (PMID 20359164)
- the compound inhibits the reaction [Dietary Fats results in increased expression of FABP4 protein] (PMID 20359164)
- [Naproxen co-treated with Sumatriptan] inhibits the reaction [the compound results in increased expression of FADD protein] (PMID 22150557)
- Naproxen inhibits the reaction [the compound results in increased expression of FADD protein] (PMID 22150557)
- Sumatriptan inhibits the reaction [the compound results in increased expression of FADD protein] (PMID 22150557)
- [Naproxen co-treated with Sumatriptan] inhibits the reaction [the compound results in increased expression of FAS protein] (PMID 22150557)
- Naproxen inhibits the reaction [the compound results in increased expression of FAS protein] (PMID 22150557)
- Sumatriptan inhibits the reaction [the compound results in increased expression of FAS protein] (PMID 22150557)
- [Naproxen co-treated with Sumatriptan] inhibits the reaction [the compound results in increased expression of FASLG protein] (PMID 22150557)
- Naproxen inhibits the reaction [the compound results in increased expression of FASLG protein] (PMID 22150557)
- Sumatriptan inhibits the reaction [the compound results in increased expression of FASLG protein] (PMID 22150557)
- [Naproxen co-treated with Sumatriptan] inhibits the reaction [the compound affects the expression of FGFBP1 protein] (PMID 22150557)
- Naproxen inhibits the reaction [the compound affects the expression of FGFBP1 protein] (PMID 22150557)
- Sumatriptan inhibits the reaction [the compound affects the expression of FGFBP1 protein] (PMID 22150557)
- [Naproxen co-treated with Sumatriptan] inhibits the reaction [the compound results in increased expression of FGL1 protein] (PMID 22150557)
- Naproxen inhibits the reaction [the compound results in increased expression of FGL1 protein] (PMID 22150557)
- Sumatriptan inhibits the reaction [the compound results in increased expression of FGL1 protein] (PMID 22150557)
- 2,3-dioxo-6-nitro-7-sulfamoylbenzo(f)quinoxaline inhibits the reaction [the compound results in increased expression of FOS] (PMID 10401552)
- 2-amino-4-phosphonobutyric acid inhibits the reaction [the compound results in increased expression of FOS] (PMID 10401552)
- 6-Cyano-7-nitroquinoxaline-2,3-dione inhibits the reaction [the compound results in increased expression of FOS] (PMID 10401552)
- the compound inhibits the reaction [8-sulfocholecystokinin octapeptide results in increased expression of FOS protein] (PMID 9372230)
- the compound inhibits the reaction [Cyclophosphamide results in increased expression of FOS protein] (PMID 10749792)
- the compound inhibits the reaction [GHRL results in increased expression of FOS protein] (PMID 12360474)
- the compound inhibits the reaction [Hydrochloric Acid results in increased expression of FOS protein] (PMID 12588467)
- Melatonin inhibits the reaction [the compound results in increased expression of FOS protein] (PMID 19172228)
- N-(2-(3,4-Dichlorphenyl)ethyl)-N,N',N'-trimethyl-1,2-ethandiamin inhibits the reaction [the compound results in increased expression of FOSL1 protein] (PMID 20054487)
- [Naproxen co-treated with Sumatriptan] inhibits the reaction [the compound results in increased expression of FSTL1 protein] (PMID 22150557)
- Naproxen inhibits the reaction [the compound results in increased expression of FSTL1 protein] (PMID 22150557)
- Sumatriptan inhibits the reaction [the compound results in increased expression of FSTL1 protein] (PMID 22150557)
- GAL protein promotes the reaction [the compound results in increased secretion of TAC1 protein alternative form] (PMID 19112407)
- the compound inhibits the reaction [Dietary Fats results in increased expression of GAPDH protein] (PMID 20359164)
- [7-nitroindazole co-treated with pimagedine] promotes the reaction [the compound results in increased expression of GFAP protein] (PMID 20826152)
- 7-nitroindazole inhibits the reaction [the compound results in increased expression of GFAP protein] (PMID 20826152)
- the compound inhibits the reaction [IL6 protein results in increased expression of GFAP mRNA] (PMID 19285962)
- capsazepine inhibits the reaction [the compound results in increased expression of GFAP protein] (PMID 20826152)
- pimagedine inhibits the reaction [the compound results in increased expression of GFAP protein] (PMID 20826152)
- [Naproxen co-treated with Sumatriptan] inhibits the reaction [the compound affects the expression of GFRA1 protein] (PMID 22150557)
- Naproxen inhibits the reaction [the compound affects the expression of GFRA1 protein] (PMID 22150557)
- Sumatriptan inhibits the reaction [the compound affects the expression of GFRA1 protein] (PMID 22150557)
- [Naproxen co-treated with Sumatriptan] inhibits the reaction [the compound affects the expression of GFRA2 protein] (PMID 22150557)
- Naproxen inhibits the reaction [the compound affects the expression of GFRA2 protein] (PMID 22150557)
- Sumatriptan inhibits the reaction [the compound affects the expression of GFRA2 protein] (PMID 22150557)
- [Naproxen co-treated with Sumatriptan] inhibits the reaction [the compound results in increased expression of GH1 protein] (PMID 22150557)
- Naproxen inhibits the reaction [the compound results in increased expression of GH1 protein] (PMID 22150557)
- Sumatriptan inhibits the reaction [the compound results in increased expression of GH1 protein] (PMID 22150557)
- [Naproxen co-treated with Sumatriptan] inhibits the reaction [the compound results in increased expression of GHR protein] (PMID 22150557)
- Naproxen inhibits the reaction [the compound results in increased expression of GHR protein] (PMID 22150557)
- Sumatriptan inhibits the reaction [the compound results in increased expression of GHR protein] (PMID 22150557)
- the compound inhibits the reaction [ferric sulfate results in increased activity of GOT1 protein] (PMID 16956363)
- the compound inhibits the reaction [Iron results in increased activity of GOT1 protein] (PMID 16956363)
- the compound inhibits the reaction [ferric sulfate results in increased activity of GPT protein] (PMID 16956363)
- the compound inhibits the reaction [Iron results in increased activity of GPT protein] (PMID 16956363)
- KN 93 inhibits the reaction [the compound results in increased phosphorylation of GRIA1 protein] (PMID 12019337)
- N-(2-(3,4-Dichlorphenyl)ethyl)-N,N',N'-trimethyl-1,2-ethandiamin inhibits the reaction [the compound results in increased phosphorylation of GRIN1 protein] (PMID 20054487)
- phenyl-N-tert-butylnitrone inhibits the reaction [the compound results in increased expression of GRIN1 protein modified form] (PMID 17317010)
- capsazepine inhibits the reaction [the compound results in increased phosphorylation of GRIN2B protein] (PMID 18577691)
- Excitatory Amino Acid Antagonists inhibits the reaction [the compound results in increased phosphorylation of GRIN2B protein] (PMID 18577691)
- the compound inhibits the reaction [Dietary Fats results in decreased expression of HBG1 protein] (PMID 20359164)
- [Naproxen co-treated with Sumatriptan] inhibits the reaction [the compound results in increased expression of HCRT protein] (PMID 22150557)
- Naproxen inhibits the reaction [the compound results in increased expression of HCRT protein] (PMID 22150557)
- Sumatriptan inhibits the reaction [the compound results in increased expression of HCRT protein] (PMID 22150557)
- the compound inhibits the reaction [monophosphoryl lipid A results in increased expression of HMOX1 mRNA] (PMID 11738242)
- the compound promotes the reaction [Hydrochloric Acid results in increased expression of HMOX1 protein] (PMID 18617559)
- the compound inhibits the reaction [Dietary Fats results in increased expression of HSP27 protein] (PMID 20359164)
- the compound inhibits the reaction [Dietary Fats results in increased expression of HSP90B1 protein] (PMID 20359164)
- the compound inhibits the reaction [Freund's Adjuvant results in increased expression of ICAM1] (PMID 20600813)
- [Naproxen co-treated with Sumatriptan] inhibits the reaction [the compound affects the expression of IDE protein] (PMID 22150557)
- Naproxen inhibits the reaction [the compound affects the expression of IDE protein] (PMID 22150557)
- Sumatriptan inhibits the reaction [the compound affects the expression of IDE protein] (PMID 22150557)

Compound: Capsaicin (MeSH D002211)
